L-histidine degradation into L-glutamate in Streptococcus pyogenes serotype M28 (strain MGAS6180)

Class: Amino-acid degradation

Sub-pathway: N-formimidoyl-L-glutamate from L-histidine
Step 3 of 3: Imidazolonepropionase, gene hutI (M28_Spy1754), UniProt Q48QZ6, EC 3.5.2.7
  4-imidazolone-5-propanoate + H2O = N-formimidoyl-L-glutamate [RHEA:23660]
  Cofactors: Zn(2+), Fe(3+)
  Location: Cytoplasm
  Evidence for the pathway: by sequence model

Sub-pathway: L-glutamate from N-formimidoyl-L-glutamate (hydrolase route)
Step 1 of 1: Formimidoylglutamase, gene hutG (M28_Spy1762), UniProt Q48QY8, EC 3.5.3.8
  N-formimidoyl-L-glutamate + H2O = formamide + L-glutamate [RHEA:22492]
  Cofactors: Mn(2+)
  Evidence for the pathway: by sequence model
